# Iodothyronine deiodinase (UniProt Q9BDR5, BMDBP00545)

Organism: Bos taurus
Type: enzyme
General function: Involved in selenium binding
Specific function: Responsible for the deiodination of T4 (3,5,3',5'-tetraiodothyronine).

## Associated metabolites
Selenium; Selenocysteine